# microRNA 518
KEGG ortholog K17174
Symbol: MIR518

Functional classification:
KEGG Orthology (KO) > Brite Hierarchies > Protein families: signaling and cellular processes > Exosome
KEGG Orthology (KO) > Brite Hierarchies > RNA family > Non-coding RNAs
Exosome > Exosomal RNA > Exosomal RNA of hepatic cancer cells
Non-coding RNAs > Other eukaryotic RNA > Micro RNA

Genes in model organisms:
Homo sapiens (human): MIR518A1, MIR518A2

References:
Hromadnikova I et al. Absolute and relative quantification of placenta-specific micrornas in maternal circulation with placental insufficiency-related complications. J Mol Diagn 14:160-7 (2012) PMID:22251611
Shi Y et al. PIK3C2A is a gene-specific target of microRNA-518a-5p in imatinib mesylate-resistant gastrointestinal stromal tumor. Lab Invest 96:652-60 (2016) PMID:26950487
